Hydrogen peroxide transport via diffusion in an organism that the file does not name
Subsystem of OptFlux repository model iAK692, a genome-scale metabolic model of an organism that the file does not name. It holds 2 reactions.

reaction | equation | compartment | EC | gene rule | PMID
H2O2tex: Hydrogen peroxide transport via diffusion (external) | H2O2 [cytosol] => H2O2 [extra_organism] | several | - | - | -
Boundary reactions, extra_organism, leaves the system: H2O2.